Carbohydrate sulfotransferase 3 (gene CHST3, UniProt Q7LGC8, HMDBP00287, locus 10q22.1); also called C6ST-1, Chondroitin 6-O-sulfotransferase 1, Chondroitin 6-sulfotransferase, GST-0, Galactose/N-acetylglucosamine/N-acetylglucosamine 6-O-sulfotransferase 0

Organism: Homo sapiens
Type: enzyme
EC: 2.8.2.17, 2.8.2.21
Location: Golgi apparatus membrane; Single-pass type II membrane protein
General function: Involved in sulfotransferase activity
Specific function: Sulfotransferase that utilizes 3'-phospho-5'-adenylyl sulfate (PAPS) as sulfonate donor to catalyze the transfer of sulfate to position 6 of the N-acetylgalactosamine (GalNAc) residue of chondroitin. Chondroitin sulfate constitutes the predominant proteoglycan present in cartilage and is distributed on the surfaces of many cells and extracellular matrices. Can also sulfate Gal residues of keratan sulfate, another glycosaminoglycan, and the Gal residues in sialyl N-acetyllactosamine (sialyl LacNAc) oligosaccharides. May play a role in the maintenance of naive T-lymphocytes in the spleen.
Domains: Sulfotransfer_1 (PF00685)

Associated metabolites
N-Acetyllactosamine; Keratan; Adenosine 3',5'-diphosphate; Phosphoadenosine phosphosulfate; Chondroitin; Chondroitin 6-sulfate

Pathways
Glycosaminoglycan biosynthesis - chondroitin sulfate / dermatan sulfate (map00532)

Gene Ontology
Biological process: carbohydrate metabolic process; chondroitin sulfate biosynthetic process; peripheral nervous system axon regeneration; positive regulation of cellular component movement; T cell homeostasis
Cellular component: integral to membrane; Golgi membrane
Component: golgi membrane; organelle membrane; membrane; cell part
Function: catalytic activity; transferase activity; sulfotransferase activity; transferase activity, transferring sulfur-containing groups
Molecular function: chondroitin 6-sulfotransferase activity; proteoglycan sulfotransferase activity
Process: carbohydrate metabolic process; primary metabolic process; metabolic process

References
PMID 15489334, PMID 9714738, PMID 9883891, PMID 15215498, PMID 18513679